# ASF1A
Type: protein
Organism: Homo sapiens
Identifier: Q9Y294
Protein name: Histone chaperone ASF1A

Curated causal relations that act on it:
1. CHEK1 (Serine/threonine-protein kinase Chk1) up-regulates the activity of ASF1A by phosphorylation at Ser166 (KLEDAESsNPNLQSL).
  Evidence (PMID 33503415; Homo sapiens, HEK-293T cell): Chk1 activated by ataxia telangiectasia mutated (ATM) kinase on DNA breaks in G1 promotes NHEJ through direct phosphorylation of ASF1A at Ser-166. ASF1A phosphorylated at Ser-166 interacts with the repair protein MDC1 and thus enhances MDC1's interaction with ATM and the stable localization of ATM at DNA breaks.
2. TLK2 (Serine/threonine-protein kinase tousled-like 2) stabilizes ASF1A by phosphorylation at Ser192 (GWSTSENsLNVMLES).
  Evidence (PMID 20016786; Homo sapiens): We found that only S192A in hASF1a and S198A in hASF1b significantly affected phosphorylation by hTLK2   Consistent
3. MDM2 (E3 ubiquitin-protein ligase Mdm2) destabilizes ASF1A by ubiquitination.
  Evidence (PMID 26336826; Homo sapiens): We found that MDM2 overexpression also decreased the ASF1A half-life time, indicating an accelerated ASF1A degradation. We next examined whether the presence of RAD6 is essential for MDM2-induced ASF1A ubiquitination.